# PHF11
Organism: Homo sapiens
Identifier: Q9UIL8
Protein name: PHD finger protein 11

Regulation collected from pathway and interaction resources:
MYC (Myc proto-oncogene protein) inhibits PHF11 [SPIKE; PMID 17093053]
Signalling regulators without a cited paper, each activates PHF11: SYK [KEGG]
AR (Androgen receptor) regulates transcription of PHF11 [HTRIdb; PMID 20610535]
FOXP3 (Forkhead box protein P3) regulates transcription of PHF11 [HTRIdb; PMID 20554955]
POU2F1 (POU domain, class 2, transcription factor 1) induces transcription of PHF11 [ExTRI, NTNU.Curated; PMID 21320718]

Intercellular roles and location: intracellular